Relations of Homo sapiens OGT in HumanCyc, through Pathway Commons
These relations were computed from reaction records, so a cited paper may support only one of the underlying steps.

OGT catalyses a step that follows the step catalysed by CDC14A [PMID 2137449]; CDC14B [PMID 2137449]; CDC14C [PMID 2137449]; CDKN3 [PMID 2137449]; CHP1 [PMID 2137449]; CTDNEP1 [PMID 2137449]; CTDP1 [PMID 2137449]; CTDSP1 [PMID 2137449]; CTDSP2 [PMID 2137449]; DUSP1 [PMID 2137449]; DUSP10 [PMID 2137449]; DUSP12 [PMID 2137449]; DUSP13A [PMID 2137449]; DUSP13B [PMID 2137449]; DUSP14 [PMID 2137449]; DUSP15 [PMID 2137449]; DUSP16 [PMID 2137449]; DUSP18 [PMID 2137449]; DUSP19 [PMID 2137449]; DUSP2 [PMID 2137449]; DUSP21 [PMID 2137449]; DUSP22 [PMID 2137449]; DUSP23 [PMID 2137449]; DUSP26 [PMID 2137449]; DUSP28 [PMID 2137449].
OGT catalyses a step that follows the step catalysed by DUSP29 [PMID 2137449]; DUSP3 [PMID 2137449]; DUSP4 [PMID 2137449]; DUSP5 [PMID 2137449]; DUSP6 [PMID 2137449]; DUSP7 [PMID 2137449]; DUSP8 [PMID 2137449]; DUSP9 [PMID 2137449]; EPM2A [PMID 2137449]; ILKAP [PMID 2137449]; PHLPP1 [PMID 2137449]; PHLPP2 [PMID 2137449]; PPEF1 [PMID 2137449]; PPEF2 [PMID 2137449]; PPM1A [PMID 2137449]; PPM1B [PMID 2137449]; PPM1D [PMID 2137449]; PPM1E [PMID 2137449]; PPM1F [PMID 2137449]; PPM1G [PMID 2137449]; PPM1H [PMID 2137449]; PPM1J [PMID 2137449]; PPM1K [PMID 2137449]; PPM1L [PMID 2137449]; PPM1M [PMID 2137449].
OGT catalyses a step that follows the step catalysed by PPM1N [PMID 2137449]; PPP1CA [PMID 2137449]; PPP1CC [PMID 2137449]; PPP1R10 [PMID 2137449]; PPP1R1C [PMID 2137449]; PPP1R2C [PMID 2137449]; PPP1R2P1 [PMID 2137449]; PPP1R3B [PMID 2137449]; PPP1R3C [PMID 2137449]; PPP1R3D [PMID 2137449]; PPP1R7 [PMID 2137449]; PPP2CA [PMID 2137449]; PPP2R1A [PMID 2137449]; PPP2R5C [PMID 2137449]; PPP3CA [PMID 2137449]; PPP3CB [PMID 2137449]; PPP3CC [PMID 2137449]; PPP3R2 [PMID 2137449]; PPP4C [PMID 2137449]; PPP4R1L [PMID 2137449]; PPP4R2 [PMID 2137449]; PPP5C [PMID 2137449]; PPP6C [PMID 2137449]; PPTC7 [PMID 2137449]; PTEN [PMID 2137449, 9256433].
OGT catalyses a step that follows the step catalysed by PTPMT1 [PMID 2137449]; SLC35A3 [PMID 2137449]; SLC35B4 [PMID 2137449]; SLC35D2 [PMID 2137449]; SSH1 [PMID 2137449]; SSH2 [PMID 2137449]; SSH3 [PMID 2137449]; SSU72 [PMID 2137449]; UAP1 [PMID 2137449, 8025165, 9603950, 11707391, 30770249, 31672932]; UBLCP1 [PMID 2137449]; UGT2A1 [PMID 2137449].
OGT catalyses a step that precedes the step catalysed by NME1 [PMID 2137449, 9924799]; NME2 [PMID 2137449, 9924799]; NME2P1 [PMID 2137449]; NME3 [PMID 2137449]; NME4 [PMID 2137449, 9098850]; NME5 [PMID 2137449]; NME6 [PMID 2137449]; NME7 [PMID 2137449]; RRM1 [PMID 2137449, 16376858]; RRM2 [PMID 2137449, 16376858]; RRM2B [PMID 2137449].
OGT controls consumption of Protein serine [PMID 2137449].
OGT controls production of O-(N-acetyl-beta-D-glucosaminyl)-L-serine residue [PMID 2137449]; O-(N-acetyl-beta-D-glucosaminyl)-L-threonine residue [PMID 2137449].